Organism: Mus musculus
Assembly: Heterotetramer

Components:
1. calcium(2+) (CHEBI:29108), 2 copies
2. Nlgn1 (UniProt E9QK34), 2 copies
3. Nrxn1 (Neurexin-1-beta, UniProt P0DI97), 2 copies

Evidence: biological system reconstruction evidence by experimental evidence from mixed species used in manual assertion (ECO:0005543); wwpdb:3B3Q
References: PMID 20510934, PMID 24083347, PMID 18084303, PMID 18006501, PMID 29504935, PMID 18093522, PMID 20543817, PMID 16242404, PMID 17582332

Complex: NLGN1(-SSA-SSB) - NRXN1-beta(-SS4) complex
Complex Portal accession: CPX-4083
Also called: Neuroligin-Neurexin complex; Neuroligin-1 - Neurexin-1-beta complex; neurexin/neuroligin complex; Neurexin-Neuroligin complex; NLGN1-NRXN1beta complex

A cell adhesion complex that forms at synaptic clefts and mediates trans-synaptic signaling. Composed by binding of the extracellular domains of two presynaptic neurexin proteins and two postsynaptic neuroligin proteins. Expression of both subunits is regulated by neuronal activity. Required for synaptic differentiation, maturation and maintenance, dendritic spine remodelling and axon arborisation. Possibly required for synapse formation. Mediates bidirectional synaptic signalling and coupling of presynaptic, Ca2+-dependent synaptic vesicle exocytosis (= neurotransmitter release) with postsynaptic neurotransmitter receptor recruitment. Acts as a molecular switch between excitatory and inhibitory synapses: this complex acts primarily, but not exclusively, on GABAergic, inhibitory synapses that mainly release neurotransmitters GABA and glycine. Mainly found in synaptic clefts of the central nervous system but also at neuromuscular junctions (particularly alpha neurexin-containing complexes).

Properties: Heterotetramer composed of 2 neuroligin and 2 neurexin subunits. Each neurexin monomer binds to opposite sites of the central neuroligin dimer in a Ca2+-dependent manner. The effect of Ca2+ on the intermolecular binding is proposed to be allosteric as Ca2+ does not bind directly to neuroligin residues. The subunits bind to each other via the neuroligin ACHE domain and neurexin LNS domains (LNS6 of alpha-neurexins and sole LNS of beta-neurexins). In mammals, there are 3-5 neuroligin genes and 3 neurexin genes. Neuroligin 4 (= neuroligin X) and neuroligin Y have only been characterised in human, with little information available for neuroligin Y. Neuroligin 1 contains 2 splice sites (SSA & SSB), neuroligins 2 & 3 contain 1 splice site (SSA) and neuroligin 4/X probably contains no splice site. Each neurexin gene produces from independent promoters a longer alpha- and a shorter beta neurexin isoform. Alpha-neurexins contain 5 splice sites (SS1-SS5) and beta-neurexins contain 2 splice sites (SS4 & SS5) which leads to almost 4000 potential neurexin variants alone. The most common variants affecting binding and function are restricted to the presence or absence of neuroligin SSB (restricted to neuroligin 1) and neurexin SS4. These combinations are curated in this resource. N-glycosylation of neuroligin SSB (mainly on Asn303 [count based on NLGN1+SSA+SSB]) reduces binding to beta-neurexin SS4 and abolishes binding to alpha-neurexin SS4 as the intermolecular interfaces are proximal to these respective splice insertions.

Gene Ontology: plasma membrane (GO:0005886); synapse assembly (GO:0007416); protein complex involved in cell-cell adhesion (GO:0098635); cell-cell adhesion involved in synapse maturation (GO:0090125); glutamatergic synapse (GO:0098978); neuromuscular junction (GO:0031594); inhibitory synapse (GO:0060077); calcium-dependent cell-cell adhesion via plasma membrane cell adhesion molecules (GO:0016339); excitatory synapse (GO:0060076); GABA-ergic synapse (GO:0098982); neuron to neuron synapse (GO:0098984); positive regulation of synaptic transmission, GABAergic (GO:0032230); positive regulation of synaptic transmission, glutamatergic (GO:0051968); positive regulation of neuromuscular synaptic transmission (GO:1900075); neuron cell-cell adhesion (GO:0007158); maintenance of synapse structure (GO:0099558); synapse maturation (GO:0060074); positive regulation of neuron projection development (GO:0010976); neuron projection morphogenesis (GO:0048812)